# Coenzyme A biosynthesis
Organism: Homo sapiens
Source: UniProt keyword, keyword

Members (6):
COASY, PANK1, PANK2, PANK3, PANK4, PPCDC